Reactions recorded in ECMDB (Escherichia coli K-12 MG1655)

Aldehyde + NAD(P)(+) + Water => a carboxylate + NAD(P)H (PMID 22102590)
Carbamoylphosphate + L-Aspartic acid => Inorganic phosphate + Ureidosuccinic acid (PMID 22102590)
(S)-dihydroorotate + Water => Ureidosuccinic acid (PMID 22102590)
Adenosine triphosphate + L-Glutamate + Ammonium => ADP + L-Glutamine + Hydrogen ion + Phosphate (PMID 21988831)
(S)-dihydroorotate + a quinone => Orotic acid + a quinol (PMID 22102590)
Orotidylic acid + Pyrophosphate => Orotic acid + Phosphoribosyl pyrophosphate (PMID 22102590)
Orotidylic acid => Uridine 5'-monophosphate + Carbon dioxide (PMID 22102590)
Adenosine triphosphate + Uridine triphosphate + Ammonia => ADP + Inorganic phosphate + Cytidine triphosphate (PMID 22102590)
Adenosine triphosphate + Uridine 5'-monophosphate => ADP + Uridine 5'-diphosphate (PMID 22102590)
S-adenosyl-L-methionine + 7-Aminomethyl-7-deazaguanosine => L-Methionine + Adenine + epoxyqueuosine (PMID 22102590)
7-Deaza-7-carboxyguanine + Ammonia + Adenosine triphosphate => 7-Cyano-7-carbaguanine + ADP + Inorganic phosphate + Water (PMID 22102590)
2 Hydrogen ion + 2 Superoxide anion => Hydrogen peroxide + Oxygen (PMID 21988831)
Dihydroneopterin triphosphate + Water => 6-Carboxy-5,6,7,8-tetrahydropterin + Acetaldehyde + Triphosphate (PMID 22102590)
6-Carboxy-5,6,7,8-tetrahydropterin => 7-Deaza-7-carboxyguanine + Ammonia (PMID 22102590)
7-Aminomethyl-7-carbaguanine + 2 NADP => 7-Cyano-7-carbaguanine + 2 NADPH (PMID 22102590)
D-allose(dup) => beta-D-Allofuranose (PMID 22102590)
Adenosine triphosphate + Ribose => ADP + D-Ribose-5-phosphate (PMID 22102590)
A nucleoside triphosphate + Water => a nucleotide + Pyrophosphate (PMID 22102590)
Uridine diphosphategalactose + LPS (1-O-antigen) => Uridine 5'-diphosphate + 3-alpha-D-galactosyl-[lipopolysaccharide glucose] (PMID 22102590)
UDP-Glucose + LPS (1-O-antigen) => Uridine 5'-diphosphate + D-glucosyl-lipopolysaccharide (PMID 22102590)
Adenosine triphosphate + L-Rhamnulose => ADP + L-Rhamnulose 1-phosphate (PMID 22102590)
L-Rhamnulose 1-phosphate => Dihydroxyacetone phosphate + Lactaldehyde (PMID 22102590)
2-Dehydro-3-deoxy-L-rhamnonate => Pyruvic acid + D-Lactaldehyde (PMID 22102590)
L-Rhamnonate => 2-Dehydro-3-deoxy-L-rhamnonate + Water (PMID 22102590)
Guanosine triphosphate + 3 Water => Formic acid + 2,5-Diamino-6-hydroxy-4-(5-phosphoribosylamino)pyrimidine + Pyrophosphate (PMID 22102590)
D-Ribulose 5-phosphate => Formic acid + 1-Deoxy-L-glycero-tetrulose 4-phosphate (PMID 22102590)
5-Amino-6-(5'-phosphoribitylamino)uracil + NADP => 5-amino-6-(5-phospho-D-ribosylamino)uracil + NADPH (PMID 22102590)
Adenosine triphosphate + Riboflavin => ADP + Flavin Mononucleotide (PMID 22102590)
Adenosine triphosphate + Flavin Mononucleotide => Pyrophosphate + FAD (PMID 22102590)
Iminobutyrate + Water => 2-Ketobutyric acid + Ammonia (PMID 22102590)
A pyrimidine nucleoside + Water => Ribose + a pyrimidine base (PMID 22102590)
Acetyl-CoA + ribosomal-protein L-alanine => CoA + ribosomal-protein N-acetyl-L-alanine (PMID 22102590)
Acetyl-CoA + ribosomal-protein L-serine => CoA + ribosomal-protein N-acetyl-L-serine (PMID 22102590)
2'-deoxyribonucleoside diphosphate + thioredoxin disulfide + Water => ribonucleoside diphosphate + thioredoxin (PMID 22102590)
2 6,7-dimethyl-8-(D-ribityl)lumazine => Riboflavin + 5-amino-6-ribitylamino-2,4(1h,3h)-pyrimidinedione (PMID 22102590)
L-3,4-Dihydroxybutan-2-one 4-phosphate + 5-amino-6-ribitylamino-2,4(1h,3h)-pyrimidinedione => 6,7-dimethyl-8-(D-ribityl)lumazine + 2 Water + Inorganic phosphate (PMID 22102590)
S-adenosyl-L-methionine + guanine(745) in 23S rRNA => S-Adenosylhomocysteine + N(1)-methylguanine(745) in 23S rRNA (PMID 22102590)
S-adenosyl-L-methionine + guanosine(2251) in 23S rRNA => S-Adenosylhomocysteine + 2'-O-methylguanosine(2251) in 23S rRNA (PMID 22102590)
S-adenosyl-L-methionine + uracil(747) in 23S rRNA => S-Adenosylhomocysteine + 5-methyluracil(747) in 23S rRNA (PMID 22102590)
S-adenosyl-L-methionine + uracil(1939) in 23S rRNA => S-Adenosylhomocysteine + 5-methyluracil(1939) in 23S rRNA (PMID 22102590)
S-adenosyl-L-methionine + uridine(2552) in 23S rRNA => S-Adenosylhomocysteine + 2'-O-methyluridine(2552) in 23S rRNA (PMID 22102590)
S-adenosyl-L-methionine + adenine(1618) in 23S rRNA => S-Adenosylhomocysteine + rRNA containing N(6)-methyladenine(1618) in 23S rRNA (PMID 22102590)
S-adenosyl-L-methionine + guanine(1835) in 23S rRNA => S-Adenosylhomocysteine + N(2)-methylguanine(1835) in 23S rRNA (PMID 22102590)
S-adenosyl-L-methionine + rRNA => S-Adenosylhomocysteine + rRNA containing N3-methylpseudouridine (PMID 22102590)
S-adenosyl-L-methionine + pseudouridine(1915) in 23S rRNA => S-Adenosylhomocysteine + N(3)-methylpseudouridine(1915) in 23S rRNA (PMID 22102590)
3-Isopropylmalate <=> Isopropylmaleate + Water (R04001; PMID 22102590, 21988831)
S-adenosyl-L-methionine + cytosine(1962) in 23S rRNA => S-Adenosylhomocysteine + 5-methylcytosine(1962) in 23S rRNA (PMID 22102590)
S-adenosyl-L-methionine + guanine(2445) in 23S rRNA => S-Adenosylhomocysteine + N(2)-methylguanine(2445) in 23S rRNA (PMID 22102590)
S-adenosyl-L-methionine + cytidine(2498) in 23S rRNA => S-Adenosylhomocysteine + 2'-O-methylcytidine(2498) in 23S rRNA (PMID 22102590)
2 S-adenosyl-L-methionine + adenine(2503) in 23S rRNA => S-Adenosylhomocysteine + L-Methionine + 5'-Deoxyadenosine + 2-methyladenine(2503) in 23S rRNA (PMID 22102590)
Adenosine triphosphate + Fructose 6-phosphate => ADP + Fructose 1,6-bisphosphate + Hydrogen ion (PMID 22102590, 21988831)
Thymidine 5'-triphosphate + Alpha-D-glucose 1-phosphate => Pyrophosphate + dTDP-glucose (PMID 22102590)
dTDP-glucose => dTDP-4-dehydro-6-deoxy-D-glucose + Water (PMID 22102590)
dTDP-4-dehydro-6-deoxy-D-glucose => dTDP-4-Dehydro-6-deoxy-L-mannose (PMID 22102590)
dTDP-6-deoxy-L-mannose + NADP => dTDP-4-Dehydro-6-deoxy-L-mannose + NADPH (PMID 22102590)
tRNA(n+1) + Inorganic phosphate => tRNA(n) + a nucleoside diphosphate (PMID 22102590)
Fructose 1,6-bisphosphate + Water <=> Fructose 6-phosphate + Phosphate (R00762; PMID 21988831)
Nucleoside triphosphate + RNA(n) => Pyrophosphate + RNA(n+1) (PMID 22102590)
4 S-adenosyl-L-methionine + adenine(1518)/adenine(1519) in 16S rRNA => 4 S-Adenosylhomocysteine + N(6)-dimethyladenine(1518)/N(6)-dimethyladenine(1519) in 16S rRNA (PMID 22102590)
S-adenosyl-L-methionine + cytosine(967) in 16S rRNA => S-Adenosylhomocysteine + 5-methylcytosine(967) in 16S rRNA (PMID 22102590)